# Avicatonin (JAN/INN)
KEGG drug D09771

[Properties]
* Formula: C147H243N41O46
* Exact mass: 3318.7936
* Mol weight: 3320.75
* Type: Peptide
* Sequence: ASLSTXVLGK LSQELHKLQT YPRTDVGAGT P (Disulfide bridge: 1-6)

[Efficacy]
* Antihypercalcemia, Calcitonin receptor agonist

[Targets]
* CALCR

[Classification]
* Target-based classification of drugs > G Protein-coupled receptors > Secretin receptor family > Calcitonin > CALCR

[Cross-references]
* CAS: 103451-84-9
* PubChem: 124490511
